Relations of Homo sapiens IER3 in PhosphoSitePlus, through Pathway Commons

IER3 has its phosphorylation controlled by MAPK1 [PMID 12356731].